SynGO synapse annotation of Dgcr8
GO-CAM causal activity model. Organism: Mus musculus.
Rationale: Fig.2: - " Western blotting of subcellular fractions revealed that both drosha and DGCR8 were present in synaptic fractions and, within synaptosomes, were predominantly associated with PSDs (Fig. 2c)." - "PSD-95 immunoprecipitates contained drosha and DGCR8 (Fig. 2b). ". Experimental description: - "Two-month-old male C57Bl/6 mice were employed in this study"

Annotated activities:
1. activity of Dgcr8 [cell fractionation, direct assay, immunodetection assay, qualitative western immunoblotting: PMID 22897173]
   occurs in: postsynaptic density (part of glutamatergic synapse (part of hippocampal formation)) [PMID 22897173]

Gene products: Dgcr8